Reaction: PMF (MNXM01) [side 1] + phenyl acetate (MNXM737266) [side 1] = PMF (MNXM01) [side 2] + phenyl acetate (MNXM737266) [side 2]
Mass and charge balanced. Transport between compartments.
Compounds:
- PMF (MNXM01; mnx:PMF), H, charge 1, SMILES [H+]
- phenyl acetate (MNXM737266; chebi:8082), C8H8O2, charge 0, SMILES CC(=O)OC1=CC=CC=C1

The same reaction in each source database:
- ModelSEED: H+ [outside] + PACT [outside] = H+ [inside] + PACT [inside]

Names: phenylacetate transport in via proton symporter; PACt2r

Source identifiers: ModelSEED rxn10587
MetaNetX MNXR145889
